Equation: 2 3-amino-4-hydroxybenzaldehyde + N-acetyl-L-cysteine + 2 O2 = grixazone A + formate + 3 H2O + H(+)
Left side:
- 2 x 3-amino-4-hydroxybenzaldehyde: CHEBI:78237; formula C7H7NO2, charge 0; SMILES Nc1cc(C=O)ccc1O
- 2 x O2 [dioxygen]: CHEBI:15379; formula O2, charge 0; SMILES O=O
- N-acetyl-L-cysteine [N-acetyl-L-cysteinate]: CHEBI:78236; formula C5H8NO3S, charge -1; SMILES CC(=O)N[C@@H](CS)C(=O)[O-]
Right side:
- grixazone A [grixazone A(1−)]: CHEBI:73482; formula C18H14N3O6S, charge -1; SMILES CC(=O)N[C@@H](CSc1c2nc3cc(C=O)ccc3oc-2cc(=O)c1N)C(=O)[O-]
- formate: CHEBI:15740; formula CHO2, charge -1; SMILES O=C[O-]
- H(+) [hydron]: CHEBI:15378; formula H, charge 1; SMILES [H+]
- 3 x H2O [water]: CHEBI:15377; formula H2O, charge 0; SMILES O
Reaction SMILES (left to right): NC1=C(O)C=CC(C=O)=C1.NC1=C(O)C=CC(C=O)=C1.CC(=O)N[C@@H](CS)C(=O)[O-].O=O.O=O>>[H]C(=O)C1=CC2=C(C=C1)OC1=CC(=O)C(N)=C(SC[C@H](NC(C)=O)C(=O)[O-])/C1=N/2.[H]C(=O)[O-].[H]O[H].[H]O[H].[H]O[H].[H+]
Status: approved, chemically balanced.

Enzymes curated in Swiss-Prot (1 proteins, 1 organisms):
- Streptomyces griseus subsp. griseus (strain JCM 4626 / CBS 651.72 / NBRC 13350 / KCC S-0626 / ISP 5235): griF (B1VTI5; physiological direction left-to-right; experimental; PMID:16282322)

Literature: PMID:17003031, PMID:19268377

Enzyme classification: EC 1.10.3.15, grixazone synthase
Cross-references: MetaCyc RXN-13868
Rhea entry RHEA:41424.
